# Sodium-dependent vitamin C transporter 2
Class: transporter
Family: SLC23 family of ascorbic acid transporters
Genes: human SLC23A2; mouse Slc23a2; rat Slc23a2

Ligands:
1. [14C]ascorbic acid (non-selective; human)

Rank order of potency: L-ascorbic acid > D-ascorbic acid > dehydroascorbic acid (Human)